MNXR133861: D-alanine--D-alanine ligase

Reaction: D-alanine + D-2-aminohexanoate + ATP = D-Alanyl-D-norleucine + H(+) + ADP + phosphate
Mass and charge balanced.
EC numbers: 6.3.2.4 (D-alanine--D-alanine ligase)

The same reaction in each source database:
- SABIO-RK 9633: ATP + D-Alanine + D-Norleucine = ADP + Phosphate + D-Alanyl-D-norleucine
